Type: complex
Organism: Homo sapiens

Curated causal relations that act on it:
- DLG4 (MAGUK scaffold protein DLG4) up-regulates the quantity of [this complex] by binding.
  Evidence (PMID 25961826; Homo sapiens, neuron): Furthermore, we demonstrated that Nax bound to postsynaptic density protein 95 (PSD95) through its PSD95/Disc-large/ZO-1 (PDZ)-binding motif at the C-terminus in neurons. The interaction between Nax and PSD95 may be involved in promoting the surface expression of Nax channels because the depletion of endogenous PSD95 resulted in a decrease in Nax at the plasma membrane. These results indicated, for the first time, that Nax functions as a [Na+]-sensitive Na channel in neurons as well as in glial cells.
- SCN1B (Sodium channel regulatory subunit beta-1) is a component of [this complex].
  Evidence (PMID 22992729; Homo sapiens, neuron): Voltage-gated Na(+) channels in the brain are composed of a single pore-forming α subunit, one non-covalently linked β subunit (β1 or β3), and one disulfide-linked β subunit (β2 or β4). The final step in Na(+) channel biosynthesis in central neurons is concomitant α-β2 disulfide linkage and insertion into the plasma membrane. Consistent with this, Scn2b (encoding β2) null mice have reduced Na(+) channel cell surface expression in neurons, and action potential conduction is compromised.
- SCN4B (Sodium channel regulatory subunit beta-4) is a component of [this complex].
  Evidence (PMID 22992729; Homo sapiens, neuron): Voltage-gated Na(+) channels in the brain are composed of a single pore-forming α subunit, one non-covalently linked β subunit (β1 or β3), and one disulfide-linked β subunit (β2 or β4). The final step in Na(+) channel biosynthesis in central neurons is concomitant α-β2 disulfide linkage and insertion into the plasma membrane. Consistent with this, Scn2b (encoding β2) null mice have reduced Na(+) channel cell surface expression in neurons, and action potential conduction is compromised.
- SCN7A (Sodium channel protein type 7 subunit alpha) is a component of [this complex].
  Evidence (PMID 22992729; Homo sapiens, neuron): Voltage-gated Na(+) channels in the brain are composed of a single pore-forming α subunit, one non-covalently linked β subunit (β1 or β3), and one disulfide-linked β subunit (β2 or β4). The final step in Na(+) channel biosynthesis in central neurons is concomitant α-β2 disulfide linkage and insertion into the plasma membrane. Consistent with this, Scn2b (encoding β2) null mice have reduced Na(+) channel cell surface expression in neurons, and action potential conduction is compromised.

Regulated entity: Nax cation channel complex, SCN1B-SCN4B variant
Identifier: SIGNOR-C585
Members: SCN7A, SCN1B, SCN4B